Il1a: innate immunity interactions
Curated in InnateDB. Organism: Mus musculus.

- Il1a physically associates with NFKB1 (physical association; NFKB1 DNA). anti tag coimmunoprecipitation, epithelial cell, embryonic kidney cell line, PMID 21734074
- Il1a physically associates with RELA (physical association). anti tag coimmunoprecipitation, epithelial cell, embryonic kidney cell line, PMID 21734074